# C1y-C8x:O1a-*:C1y+C2x-C8x+C8x; C1y-C8x:O2a-*:C1y+C2x-C8x+C8y; C2x-C8y:*-O1a:C1y+C2y-C8x+C8y; O1a-O1a:C1y+*-*+C8y:*-*
KEGG reaction class RC01546 (atom-type changes at the reaction centre, the different atoms and the matched atoms)

## Substrate-product pairs
- Chorismate / Salicylate

## Reactions
- Chorismate <=> Salicylate + Pyruvate (R06603)
